FAD-linked sulfhydryl oxidase
KEGG ortholog K17891
Symbol: ERV2
EC: 1.8.3.2

Functional classification:
* KEGG Orthology (KO) > Not Included in Pathway or Brite > Unclassified: metabolism > Enzymes with EC numbers
* Enzymes > 1. Oxidoreductases > 1.8  Acting on a sulfur group of donors > 1.8.3  With oxygen as acceptor > 1.8.3.2  thiol oxidase

Genes in model organisms:
* Saccharomyces cerevisiae (budding yeast): ERV2

Cross-references:
* GO: 0016971

References:
* Sevier CS et al. A flavoprotein oxidase defines a new endoplasmic reticulum pathway for biosynthetic disulphide bond formation. Nat Cell Biol 3:874-82 (2001) doi:10.1038/ncb1001-874
